Ortholog: phosphatase RapI regulator
KEGG ortholog K06357
Symbol: phrI

[Functional classification]
KEGG Orthology (KO) > Not Included in Pathway or Brite > Unclassified: signaling and cellular processes > Cell growth

[Genes in model organisms]
Bacillus subtilis subsp. subtilis 168: phrI
